Target: IL12RB2+IL27RA
Organism: Homo sapiens
Identifier: complex of Q6UWB1_Q99665

Regulation collected from pathway and interaction resources:
IL12A+IL27 complex acts on IL12RB2+IL27RA [DLRP, ICELLNET; PMID 24743305]

Intercellular roles and location: cell surface, extracellular, plasma membrane, plasma membrane transmembrane, receptor, transmembrane